Malonyl-CoA biosynthesis in Prochlorococcus marinus (strain NATL2A)

Class: Lipid metabolism

Sub-pathway: malonyl-CoA from acetyl-CoA
Step 1 of 1: Acetyl-coenzyme A carboxylase carboxyl transferase subunit alpha, gene accA (PMN2A_1865), UniProt Q46GP3, EC 2.1.3.15
  N(6)-carboxybiotinyl-L-lysyl-[protein] + acetyl-CoA = N(6)-biotinyl-L-lysyl-[protein] + malonyl-CoA [RHEA:54728]
  Location: Cytoplasm
  Evidence for the pathway: by sequence model
Step 1 of 1: Acetyl-coenzyme A carboxylase carboxyl transferase subunit beta, gene accD (PMN2A_0191), UniProt Q46LE5, EC 2.1.3.15
  N(6)-carboxybiotinyl-L-lysyl-[protein] + acetyl-CoA = N(6)-biotinyl-L-lysyl-[protein] + malonyl-CoA [RHEA:54728]
  Cofactors: Zn(2+)
  Location: Cytoplasm
  Function: Component of the acetyl coenzyme A carboxylase (ACC) complex. Biotin carboxylase (BC) catalyzes the carboxylation of biotin on its carrier protein (BCCP) and then the CO(2) group is transferred by the transcarboxylase to acetyl-CoA to form malonyl-CoA.
  Evidence for the pathway: by sequence model
